Signaling by noradrenaline mediated by ADRA1D receptor via G-alpha-q (phospholipase c-activating, IP3, DAG) (Human)
Organism: Homo sapiens
Type: Gene Ontology causal activity model

Activities:
1. alpha1-adrenergic receptor activity, enabled by ADRA1D [PMID 7746284]
   input: GNAQ [PMID 7746284]
   occurs in: plasma membrane [GO_REF:0000033]
   part of: phospholipase C-activating G protein-coupled receptor signaling pathway [PMID 7746284]
   small-molecule activator (+): (R)-noradrenaline(1+)
   directly positively regulates (+) step 2 (GNAQ G protein activity)
2. G protein activity, enabled by GNAQ [PMID 37991948]
   occurs in: plasma membrane [PMID 19001095]
   part of: phospholipase C-activating G protein-coupled receptor signaling pathway [PMID 37991948]
   directly positively regulates (+) step 3 (PLCB3 phosphatidylinositol-4,5-bisphosphate phospholipase C activity)
3. phosphatidylinositol-4,5-bisphosphate phospholipase C activity, enabled by PLCB3 [PMID 9188725]
   occurs in: cytoplasm [PMID 29122926]
   output: 1,2-diacyl-sn-glycerol [PMID 9188725]; 1D-myo-inositol 1,4,5-trisphosphate(6-) [PMID 9188725]
   part of: phospholipase C-activating G protein-coupled receptor signaling pathway [PMID 20966218]

Gene products: ADRA1D, GNAQ, PLCB3